One subsystem of Swainston2016 - Reconstruction of human metabolic network (Recon 2.2) (BioModels MODEL1603150001), a genome-scale metabolic model of Homo sapiens: 59 reactions and 13 genes.

1. formimidoyltransferase cyclodeaminase, EC 4.3.1.4
   2 H+ + 5-formimidoyltetrahydrofolate(2-) => ammonium + (6R)-5,10-methenyltetrahydrofolate  (cytoplasm)
   Genes: FTCD
   Evidence: PMID 14697341

2. methenyltetrahydrofolate cyclohydrolase, EC 3.5.4.9
   H2O + (6R)-5,10-methenyltetrahydrofolate <=> 10-formyltetrahydrofolate(2-) + H+  (cytoplasm)
   Genes: MTHFD1
   Evidence: PMID 2786332

3. folylpolyglutamate synthetase (10fthf), EC 6.3.2.17
   10-formyltetrahydrofolate(2-) + ATP(4-) + 4 L-glutamate(1-) => 10-formyltetrahydrofolate-[Glu](5) + 3 H2O + ADP(3-) + H+ + phosphate  (cytoplasm)
   Genes: FPGS
   Evidence: PMID 10777604

4. folylpolyglutamate synthetase (10fthf), EC 6.3.2.17
   10-formyltetrahydrofolate-[Glu](5) + ATP(4-) + L-glutamate(1-) => 10-formyltetrahydrofolate-[Glu](6) + ADP(3-) + H+ + phosphate  (cytoplasm)
   Genes: FPGS
   Evidence: PMID 10777604

5. folylpolyglutamate synthetase (10fthf), EC 6.3.2.17
   10-formyltetrahydrofolate-[Glu](6) + ATP(4-) + L-glutamate(1-) => 10-formyltetrahydrofolate-[Glu](7) + ADP(3-) + H+ + phosphate  (cytoplasm)
   Genes: FPGS
   Evidence: PMID 10777604

6. formyltetrahydrofolate dehydrogenase, EC 1.5.1.6
   10-formyltetrahydrofolate(2-) + H2O + NADP(3-) => H+ + NADPH(4-) + CO2 + (6S)-5,6,7,8-tetrahydrofolate(2-)  (cytoplasm)
   Genes: ALDH1L2 or ALDH1L1
   Evidence: PMID 2733692

7. dihydrofolate reductase, EC 1.5.1.3
   H+ + NADPH(4-) + dihydrofolate(2-) <=> NADP(3-) + (6S)-5,6,7,8-tetrahydrofolate(2-)  (cytoplasm)
   Genes: DHFR
   Evidence: PMID 6504041

8. methylenetetrahydrofolate dehydrogenase (NADP), EC 1.5.1.5
   NADP(3-) + (6R)-5,10-methylenetetrahydrofolate(2-) <=> NADPH(4-) + (6R)-5,10-methenyltetrahydrofolate  (cytoplasm)
   Genes: MTHFD1 or MTHFR
   Evidence: PMID 2786332

9. methylenetetrahydrofolate dehydrogenase (NAD), EC 1.5.1.5
   NAD(1-) + (6R)-5,10-methylenetetrahydrofolate(2-) <=> NADH(2-) + (6R)-5,10-methenyltetrahydrofolate  (cytoplasm)
   Genes: MTHFD2L or MTHFD2
   Evidence: PMID 2786332

10. 5,6,7,8-Tetrahydrofolate:NAD+ oxidoreductase One carbon pool by folate EC:1.5.1.3
   H+ + NADH(2-) + dihydrofolate(2-) => NAD(1-) + (6S)-5,6,7,8-tetrahydrofolate(2-)  (cytoplasm)
   Genes: DHFR
   Evidence: PMID 15153070, 1631094, 6882460

11. Dihydrofolate:NAD+ oxidoreductase Folate biosynthesis EC:1.5.1.3
   NAD(1-) + dihydrofolate(2-) <=> NADH(2-) + folic acid  (cytoplasm)
   Genes: DHFR
   Evidence: PMID 15153070, 1631094, 6882460

12. folate reductase, EC 1.5.1.3
   NADPH(4-) + folic acid => NADP(3-) + dihydrofolate(2-)  (cytoplasm)
   Genes: DHFR

13. folylpolyglutamate synthetase (DHF), EC 6.3.2.17
   ATP(4-) + 4 L-glutamate(1-) + dihydrofolate(2-) => 3 H2O + ADP(3-) + H+ + phosphate + pentaglutamyl folate (DHF)  (cytoplasm)
   Genes: FPGS
   Evidence: PMID 10777604

14. folylpolyglutamate  synthetase (DHF), EC 6.3.2.17
   ATP(4-) + L-glutamate(1-) + pentaglutamyl folate (DHF) => ADP(3-) + H+ + phosphate + hexaglutamyl folate (DHF)  (cytoplasm)
   Genes: FPGS
   Evidence: PMID 10777604

15. folylpolyglutamate synthetase (DHF), EC 6.3.2.17
   ATP(4-) + L-glutamate(1-) + hexaglutamyl folate (DHF) => ADP(3-) + H+ + phosphate + heptaglutamyl folate (DHF)  (cytoplasm)
   Genes: FPGS
   Evidence: PMID 10777604

16. 5-methyltetrahydrofolate:NAD+ oxidoreductase One carbon pool by folate / Methane metabolism EC:1.5.1.20
   NAD(1-) + 5-methyltetrahydrofolate(2-) <=> 2 H+ + NADH(2-) + (6R)-5,10-methylenetetrahydrofolate(2-)  (cytoplasm)
   Genes: MTHFR
   Evidence: PMID 1119805, 2383427

17. 5,10-methylenetetrahydrofolatereductase (NADPH), EC 1.5.1.20
   2 H+ + NADPH(4-) + (6R)-5,10-methylenetetrahydrofolate(2-) => NADP(3-) + 5-methyltetrahydrofolate(2-)  (cytoplasm)
   Genes: MTHFR
   Note: absorbed folate undergoes conversion to 5-methyl-THF within the enterocytes.

18. folylpolyglutamate synthetase, EC 6.3.2.17
   ATP(4-) + 4 L-glutamate(1-) + (6S)-5,6,7,8-tetrahydrofolate(2-) => 3 H2O + ADP(3-) + H+ + phosphate + pentaglutamyl folate (THF)  (cytoplasm)
   Genes: FPGS
   Evidence: PMID 10777604

19. folylpolyglutamate synthetase, EC 6.3.2.17
   ATP(4-) + L-glutamate(1-) + pentaglutamyl folate (THF) => ADP(3-) + H+ + phosphate + hexaglutamyl folate (THF)  (cytoplasm)
   Genes: FPGS
   Evidence: PMID 10777604

20. folylpolyglutamate synthetase, EC 6.3.2.17
   ATP(4-) + L-glutamate(1-) + hexaglutamyl folate (THF) => ADP(3-) + H+ + phosphate + heptaglutamyl folate (THF)  (cytoplasm)
   Genes: FPGS
   Evidence: PMID 10777604

21. Formate-tetrahydrofolate ligase
   ATP(4-) + (6S)-5,6,7,8-tetrahydrofolate(2-) + formate => 10-formyltetrahydrofolate(2-) + ADP(3-) + phosphate  (cytoplasm)
   Genes: MTHFD1

22. folylpolyglutamyl synthetase  EC:6.3.2.17
   6 H2O + 6 ATP(4-) + 6 L-glutamate(1-) + (6S)-5,6,7,8-tetrahydrofolate(2-) => 6 ADP(3-) + 6 phosphate + THF-hexaglutamate + 6 H+  (cytoplasm)
   Genes: FPGS
   Evidence: PMID 16859665, 2645826, 2695555, 7027025, 7142207

23. gamma-glutamyl hydrolase  EC:3.4.19.9
   THF-hexaglutamate => 6 L-glutamate(1-) + (6S)-5,6,7,8-tetrahydrofolate(2-)  (cytoplasm)
   Genes: GGH
   Evidence: PMID 12909365, 16859665

24. 5-formethyltetrahydrofolate cyclo-ligase, EC 6.3.3.2
   ATP(4-) + (6S)-5-formyltetrahydrofolate(2-) => ADP(3-) + phosphate + (6R)-5,10-methenyltetrahydrofolate  (cytoplasm)
   Genes: MTHFS
   Evidence: PMID 12764149

25. Gamma-glutamyl hydrolase (10FTHF7GLU), extracellular
   H2O + 10-formyltetrahydrofolate-[Glu](7) => L-glutamate(1-) + 10-formyltetrahydrofolate-[Glu](6)  (extracellular space)
   Genes: GGH
   Evidence: PMID 11375437, 2867095, 9614206
   Note: REMOVES EITHER ONE OR TWO GLUTAMYL RESIDUES WITH A REACTION (WILL ONLY REPRESENT 1) IT

26. Gamma-glutamyl hydrolase (10FTHF6GLU), extracellular
   H2O + 10-formyltetrahydrofolate-[Glu](6) => L-glutamate(1-) + 10-formyltetrahydrofolate-[Glu](5)  (extracellular space)
   Genes: GGH
   Evidence: PMID 11375437, 2867095, 9614206
   Note: REMOVES EITHER ONE OR TWO GLUTAMYL RESIDUES WITH A REACTION (WILL ONLY REPRESENT 1) IT

27. Gamma-glutamyl hydrolase (10FTHF5GLU), extracellular
   4 H2O + 10-formyltetrahydrofolate-[Glu](5) => 4 L-glutamate(1-) + 10-formyltetrahydrofolate(2-)  (extracellular space)
   Genes: GGH
   Evidence: PMID 11375437, 2867095, 9614206
   Note: REMOVES EITHER ONE OR TWO GLUTAMYL RESIDUES WITH A REACTION (WILL ONLY REPRESENT 1) - last step from 5-glutamyl to monoglutamyl is in one step IT

28. Gamma-glutamyl hydrolase (10FTHF7GLU), lysosomal
   10-formyltetrahydrofolate-[Glu](7) + H2O => 10-formyltetrahydrofolate-[Glu](6) + L-glutamate(1-)  (lysosome)
   Genes: GGH
   Evidence: PMID 11375437, 2867095, 9614206
   Note: REMOVES EITHER ONE OR TWO GLUTAMYL RESIDUES WITH A REACTION (WILL ONLY REPRESENT 1) IT

29. Gamma-glutamyl hydrolase (10FTHF6GLU), lysosomal
   10-formyltetrahydrofolate-[Glu](6) + H2O => 10-formyltetrahydrofolate-[Glu](5) + L-glutamate(1-)  (lysosome)
   Genes: GGH
   Evidence: PMID 11375437, 2867095, 9614206
   Note: REMOVES EITHER ONE OR TWO GLUTAMYL RESIDUES WITH A REACTION (WILL ONLY REPRESENT 1) IT

30. Gamma-glutamyl hydrolase (10FTHF5GLU), lysosomal
   10-formyltetrahydrofolate-[Glu](5) + 4 H2O => 10-formyltetrahydrofolate(2-) + 4 L-glutamate(1-)  (lysosome)
   Genes: GGH
   Evidence: PMID 11375437, 2867095, 9614206
   Note: REMOVES EITHER ONE OR TWO GLUTAMYL RESIDUES WITH A REACTION (WILL ONLY REPRESENT 1) - last step from 5-glutamyl to monoglutamyl is in one step IT

31. Gamma-glutamyl hydrolase (7DHF), extracellular
   H2O + heptaglutamyl folate (DHF) => L-glutamate(1-) + hexaglutamyl folate (DHF)  (extracellular space)
   Genes: GGH
   Evidence: PMID 11375437, 2867095, 9614206
   Note: REMOVES EITHER ONE OR TWO GLUTAMYL RESIDUES WITH A REACTION (WILL ONLY REPRESENT 1) IT

32. Gamma-glutamyl hydrolase (6DHF), extracellular
   H2O + hexaglutamyl folate (DHF) => L-glutamate(1-) + pentaglutamyl folate (DHF)  (extracellular space)
   Genes: GGH
   Evidence: PMID 11375437, 2867095, 9614206
   Note: REMOVES EITHER ONE OR TWO GLUTAMYL RESIDUES WITH A REACTION (WILL ONLY REPRESENT 1) IT

33. Gamma-glutamyl hydrolase (5DHF), extracellular
   4 H2O + pentaglutamyl folate (DHF) => 4 L-glutamate(1-) + dihydrofolate(2-)  (extracellular space)
   Genes: GGH
   Evidence: PMID 11375437, 2867095, 9614206
   Note: REMOVES EITHER ONE OR TWO GLUTAMYL RESIDUES WITH A REACTION (WILL ONLY REPRESENT 1) - last step from 5-glutamyl to monoglutamyl is in one step IT

34. Gamma-glutamyl hydrolase (7DHF), lysosomal
   H2O + heptaglutamyl folate (DHF) => hexaglutamyl folate (DHF) + L-glutamate(1-)  (lysosome)
   Genes: GGH
   Evidence: PMID 11375437, 2867095, 9614206
   Note: REMOVES EITHER ONE OR TWO GLUTAMYL RESIDUES WITH A REACTION (WILL ONLY REPRESENT 1) IT

35. Gamma-glutamyl hydrolase (6DHF), lysosomal
   H2O + hexaglutamyl folate (DHF) => pentaglutamyl folate (DHF) + L-glutamate(1-)  (lysosome)
   Genes: GGH
   Evidence: PMID 11375437, 2867095, 9614206
   Note: REMOVES EITHER ONE OR TWO GLUTAMYL RESIDUES WITH A REACTION (WILL ONLY REPRESENT 1) IT

36. Gamma-glutamyl hydrolase (5DHF), lysosomal
   4 H2O + pentaglutamyl folate (DHF) => dihydrofolate(2-) + 4 L-glutamate(1-)  (lysosome)
   Genes: GGH
   Evidence: PMID 11375437, 2867095, 9614206
   Note: REMOVES EITHER ONE OR TWO GLUTAMYL RESIDUES WITH A REACTION (WILL ONLY REPRESENT 1) - last step from 5-glutamyl to monoglutamyl is in one step IT

37. Gamma-glutamyl hydrolase (7THF), extracellular
   H2O + heptaglutamyl folate (THF) => L-glutamate(1-) + hexaglutamyl folate (THF)  (extracellular space)
   Genes: GGH
   Evidence: PMID 11375437, 2867095, 9614206
   Note: REMOVES EITHER ONE OR TWO GLUTAMYL RESIDUES WITH A REACTION (WILL ONLY REPRESENT 1) IT

38. Gamma-glutamyl hydrolase (6THF), extracellular
   H2O + hexaglutamyl folate (THF) => L-glutamate(1-) + pentaglutamyl folate (THF)  (extracellular space)
   Genes: GGH
   Evidence: PMID 11375437, 2867095, 9614206
   Note: REMOVES EITHER ONE OR TWO GLUTAMYL RESIDUES WITH A REACTION (WILL ONLY REPRESENT 1) IT

39. Gamma-glutamyl hydrolase (5THF), extracellular
   4 H2O + pentaglutamyl folate (THF) => 4 L-glutamate(1-) + (6S)-5,6,7,8-tetrahydrofolate(2-)  (extracellular space)
   Genes: GGH
   Evidence: PMID 11375437, 2867095, 9614206
   Note: REMOVES EITHER ONE OR TWO GLUTAMYL RESIDUES WITH A REACTION (WILL ONLY REPRESENT 1) - last step from 5-glutamyl to monoglutamyl is in one step IT

40. Gamma-glutamyl hydrolase (7THF), lysosomal
   H2O + heptaglutamyl folate (THF) => hexaglutamyl folate (THF) + L-glutamate(1-)  (lysosome)
   Genes: GGH
   Evidence: PMID 11375437, 2867095, 9614206
   Note: REMOVES EITHER ONE OR TWO GLUTAMYL RESIDUES WITH A REACTION (WILL ONLY REPRESENT 1) IT

41. Gamma-glutamyl hydrolase (6THF), lysosomal
   H2O + hexaglutamyl folate (THF) => pentaglutamyl folate (THF) + L-glutamate(1-)  (lysosome)
   Genes: GGH
   Evidence: PMID 11375437, 2867095, 9614206
   Note: REMOVES EITHER ONE OR TWO GLUTAMYL RESIDUES WITH A REACTION (WILL ONLY REPRESENT 1) IT

42. Gamma-glutamyl hydrolase (5THF), lysosomal
   4 H2O + pentaglutamyl folate (THF) => 4 L-glutamate(1-) + (6S)-5,6,7,8-tetrahydrofolate(2-)  (lysosome)
   Genes: GGH
   Evidence: PMID 11375437, 2867095, 9614206
   Note: REMOVES EITHER ONE OR TWO GLUTAMYL RESIDUES WITH A REACTION (WILL ONLY REPRESENT 1) - last step from 5-glutamyl to monoglutamyl is in one step IT

43. methylenetetrahydrofolate dehydrogenase (NAD), mitochondrial, EC 1.5.1.5
   NAD(1-) + (6R)-5,10-methylenetetrahydrofolate(2-) <=> NADH(2-) + (6R)-5,10-methenyltetrahydrofolate  (mitochondrion)
   Genes: MTHFD2
   Evidence: PMID 8218174

44. methenyltetrahydrifikate cyclohydrolase, mitochondrial, EC 3.5.4.9
   H2O + (6R)-5,10-methenyltetrahydrofolate <=> 10-formyltetrahydrofolate(2-) + H+  (mitochondrion)
   Genes: MTHFD1L or MTHFD2
   Evidence: PMID 12937168

45. folylpolyglutamate synthetase (10fthf), mitochondrial, EC 6.3.2.17
   10-formyltetrahydrofolate(2-) + 4 L-glutamate(1-) + ATP(4-) => 10-formyltetrahydrofolate-[Glu](5) + H+ + 3 H2O + ADP(3-) + phosphate  (mitochondrion)
   Genes: FPGS
   Evidence: PMID 10777604

46. folylpolyglutamate synthetase (10fthf), mitochondrial, EC 6.3.2.17
   10-formyltetrahydrofolate-[Glu](5) + L-glutamate(1-) + ATP(4-) => 10-formyltetrahydrofolate-[Glu](6) + H+ + ADP(3-) + phosphate  (mitochondrion)
   Genes: FPGS
   Evidence: PMID 10777604

47. folylpolyglutamate synthetase (10fthf), mitochondrial, EC 6.3.2.17
   10-formyltetrahydrofolate-[Glu](6) + L-glutamate(1-) + ATP(4-) => 10-formyltetrahydrofolate-[Glu](7) + H+ + ADP(3-) + phosphate  (mitochondrion)
   Genes: FPGS
   Evidence: PMID 10777604

48. methylenetetrahydrofolate dehydrogenase (NADP), mitochondrial, EC 1.5.1.5
   NADP(3-) + (6R)-5,10-methylenetetrahydrofolate(2-) <=> NADPH(4-) + (6R)-5,10-methenyltetrahydrofolate  (mitochondrion)
   Genes: MTHFD1L or MTHFD1 or MTHFD2
   Evidence: PMID 12937168, 8218174

49. S-Aminomethyldihydrolipoylprotein:(6S)-tetrahydrofolate aminomethyltransferase (ammonia-forming) One carbon pool by folate EC:2.1.2.10
   H2O + (6R)-5,10-methenyltetrahydrofolate => H+ + (6S)-5-formyltetrahydrofolate(2-)  (mitochondrion)
   Genes: AMT
   Evidence: PMID 7916605

50. 5-Formyltetrahydrofolate cyclo-ligase (ADP-forming) One carbon pool by folate EC:6.3.3.2
   ATP(4-) + (6S)-5-formyltetrahydrofolate(2-) => ADP(3-) + phosphate + (6R)-5,10-methenyltetrahydrofolate  (mitochondrion)
   Genes: MTHFS
   Evidence: PMID 12207015, 12764149, 8522195

51. 5,6,7,8-Tetrahydrofolate:NADP+ oxidoreductase One carbon pool by folate / Folate biosynthesis EC:1.5.1.3
   H+ + NADPH(4-) + dihydrofolate(2-) => NADP(3-) + (6S)-5,6,7,8-tetrahydrofolate(2-)  (mitochondrion)
   Evidence: PMID 15153070, 16171773, 1631094, 6882460, 962851

52. folylpolyglutamate synthetase, mitochondrial, EC 6.3.2.17
   4 L-glutamate(1-) + ATP(4-) + (6S)-5,6,7,8-tetrahydrofolate(2-) => H+ + 3 H2O + pentaglutamyl folate (THF) + ADP(3-) + phosphate  (mitochondrion)
   Genes: FPGS
   Evidence: PMID 10777604

53. folylpolyglutamate synthetase, mitochondrial, EC 6.3.2.17
   L-glutamate(1-) + pentaglutamyl folate (THF) + ATP(4-) => H+ + hexaglutamyl folate (THF) + ADP(3-) + phosphate  (mitochondrion)
   Genes: FPGS
   Evidence: PMID 10777604

54. folylpolyglutamate synthetase, mitochondrial, EC 6.3.2.17
   L-glutamate(1-) + hexaglutamyl folate (THF) + ATP(4-) => H+ + heptaglutamyl folate (THF) + ADP(3-) + phosphate  (mitochondrion)
   Genes: FPGS
   Evidence: PMID 10777604

55. formate-tetrahydrofolate ligase, mitochondrial, EC 6.3.4.3
   ATP(4-) + formate + (6S)-5,6,7,8-tetrahydrofolate(2-) => 10-formyltetrahydrofolate(2-) + ADP(3-) + phosphate  (mitochondrion)
   Genes: MTHFD1L or MTHFD1
   Evidence: PMID 12937168

56. Dihydrofolate:NADP+ oxidoreductase One carbon pool by folate / Folate biosynthesis EC:1.5.1.3
   NADPH(4-) + folic acid => NADP(3-) + dihydrofolate(2-)  (mitochondrion)
   Evidence: PMID 15153070, 16171773, 1631094, 4396284, 6882460, 962851

57. folylpolyglutamate synthetase (DHF), mitochondrial, EC 6.3.2.17
   4 L-glutamate(1-) + ATP(4-) + dihydrofolate(2-) => H+ + 3 H2O + ADP(3-) + phosphate + pentaglutamyl folate (DHF)  (mitochondrion)
   Genes: FPGS
   Evidence: PMID 10777604

58. folylpolyglutamate  synthetase (DHF), mitochondrial, EC 6.3.2.17
   L-glutamate(1-) + ATP(4-) + pentaglutamyl folate (DHF) => H+ + hexaglutamyl folate (DHF) + ADP(3-) + phosphate  (mitochondrion)
   Genes: FPGS
   Evidence: PMID 10777604

59. folylpolyglutamate synthetase (DHF), mitochondrial, EC 6.3.2.17
   L-glutamate(1-) + hexaglutamyl folate (DHF) + ATP(4-) => H+ + heptaglutamyl folate (DHF) + ADP(3-) + phosphate  (mitochondrion)
   Genes: FPGS
   Evidence: PMID 10777604

Subsystem: Folate metabolism